Lipopolysaccharide (LPS)-dependent and nuclear factor (NF)KB-mediated activation of proinflammatory cytokines
Animal models for investigating chronic pancreatitis. Alexander A Aghdassi, et al. Fibrogenesis Tissue Repair. 2011;4:26-26. PMC3274456, F3

Lipopolysaccharide (LPS)-dependent and nuclear factor (NF)κB-mediated activation of proinflammatory cytokines. LPS binds to LPS-binding protein (LBP) and forms a complex with the surface protein CD14 that further interacts with MD-2 associated Toll-like receptor 4 (TLR4). Myeloid differentiation primary response gene 88 (MyD88) is recruited to TLR4 by its Toll-interleukin 1 receptor (IL1R) (TIR) domain and further activates serine/threonine kinase interleukin 1 receptor-associated kinase (IRAK) by its death domain (DD). After recruitment of tumor necrosis factor receptor associated factor 6 (TRAF-6), another adapter protein, mitogen-activated protein kinase kinase kinase (MAPKKK) transforming growth factor β activated kinase (TAK1) is activated that phosphorylates the inhibitor of κB kinase (IKK) complex. Activated IKK removes inhibitory IκB from the IκB-NFκB complex so that NFκB can enter the nucleus and where it stimulates the expression of proinflammatory chemokines. In a second pathway, which is not listed here, TAK1 is able to activate MAP kinases p38 and c-Jun N-terminal kinase (JNK).

Possible Homo sapiens genes, matched automatically to the figure's text: TLR4, CD14, LBP, MYD88, TRAF6
